Regulog: THF - Lactobacillaceae
Species: Lactobacillaceae
Database: RegPrecise 3
Biological process: Folate metabolism
Effector: Tetrahydrofolate
Regulator family: RF01831
Regulator type: RNA regulatory element
Genomes: Leuconostoc mesenteroides subsp. mesenteroides ATCC 8293 (1 genes); Pediococcus pentosaceus ATCC 25745 (1 genes); Lactobacillus sakei subsp. sakei 23K (1 genes); Lactobacillus casei ATCC 334 (1 genes); Lactobacillus salivarius subsp. salivarius UCC118 (1 genes); Lactobacillus brevis ATCC 367 (1 genes); Lactobacillus reuteri JCM 1112 (1 genes); Lactobacillus rhamnosus GG (1 genes)

Regulated gene orthologs, most conserved first:
- folT (Substrate-specific component FolT of folate ECF transporter): 8 of 8 genomes (LEUM_0142, PEPE_1451, LSA0348, LSEI_2252, LSL_1584, LVIS_0823, LAR_1766, LGG_02255)
